Drug: Crizanlizumab (USAN/INN)
KEGG drug D11480
Also called: Crizanlizumab-tmca; Adakveo (TN)

Properties
* Formula: C6458H9948N1712O2050S58
* Exact mass: 146139.0612
* Mol weight: 146230.21
* Type: Peptide Monoclonal antibody
* Sequence: (Heavy chain) QVQLVQSGAE VKKPGASVKV SCKVSGYTFT SYDINWVRQA PGKGLEWMGW IYPGDGSIKY NEKFKGRVTM TVDKSTDTAY MELSSLRSED TAVYYCARRG EYGNYEGAMD YWGQGTLVTV SSASTKGPSV FPLAPCSRST SESTAALGCL VKDYFPEPVT VSWNSGALTS GVHTFPAVLQ SSGLYSLSSV VTVTSSNFGT QTYTCNVDHK PSNTKVDKTV ERKCCVECPP CPAPPVAGPS VFLFPPKPKD TLMISRTPEV TCVVVDVSHE DPEVQFNWYV DGMEVHNAKT KPREEQFNST FRVVSVLTVV HQDWLNGKEY KCAVSNKGLP APIEKTISKT KGQPREPQVY TLPPSREEMT KNQVSLTCLV KGFYPSDIAV EWESNGQPEN NYKTTPPMLD SDGSFFLYSK LTVDKSRWQQ GNVFSCSVMH EALHNHYTQK SLSLSPGK (Light chain) DIQMTQSPSS LSASVGDRVT ITCKASQSVD YDGHSYMNWY QQKPGKAPKL LIYAASNLES GVPSRFSGSG SGTDFTLTIS SLQPEDFATY YCQQSDENPL TFGGGTKVEI KRTVAAPSVF IFPPSDEQLK SGTASVVCLL NNFYPREAKV QWKVDNALQS GNSQESVTEQ DSKDSTYSLS STLTLSKADY EKHKVYACEV THQGLSSPVT KSFNRGEC (Disulfide bridge: H22-H96, H136-L218, H149-H205, H224-H'224, H225-H'225, H228-H'228, H231-H'231, H262-H322, H368-H426, H'22-H'96, H'136-L'218, H'149-H'205, H'262-H'322, H'368-H'426, L23-L92, L138-L198, L'23-L'92, L'138-L'198)

Efficacy
* Anti-anemic, Anti-P-selectin antibody

Diseases
* Sickle cell disease

Targets
* SELP (CD62P)

Pathways of the targets
* Cell adhesion molecule (CAM) interaction (hsa04514)
* Neutrophil extracellular trap formation (hsa04613)

Classification
* Anatomical Therapeutic Chemical (ATC) classification > B BLOOD AND BLOOD FORMING ORGANS > B06 OTHER HEMATOLOGICAL AGENTS > B06A OTHER HEMATOLOGICAL AGENTS > B06AX Other hematological agents > B06AX01 Crizanlizumab
* USP drug classification > Genetic, Enzyme, or Protein Disorder: Replacement, Modifiers, Treatment > Crizanlizumab
* Target-based classification of drugs > Cell surface molecules and ligands > Cell adhesion molecules: other families > Selectins > SELP (CD62P)
* New drug approvals in the USA [br08319.html] > New molecular entities and new therapeutic biological products
* New drug approvals in Europe [br08329.html] > European public assessment reports (EPAR) authorised medicine
* New drug approvals in the USA, Europe and Japan [br08328.html] > Approval dates by FDA, EMA and PMDA

Comment
* Treatment of sickle-cell disease
* ATC code: B06AX01
* Product: D11480<US>

Cross-references
* CAS: 1690318-25-2
* PubChem: 384585456
